FLNB: innate immunity interactions
Curated in InnateDB. Organism: Homo sapiens.

RNF2 (RING1B) physically associates with FLNB (physical association). anti bait coimmunoprecipitation, epithelial cell, prostate gland, PMID 24457600
SUZ12 physically associates with FLNB (physical association). anti bait coimmunoprecipitation, epithelial cell, prostate gland, PMID 24457600